Charged-TYR-tRNAs (cpd26708) in ModelSEED biochemistry

formula C37H44N12O23P3R, charge -2; SMILES *OP(=O)([O-])OC[C@H]1O[C@@H](n2ccc(N)nc2=O)[C@H](O)[C@@H]1OP(=O)([O-])OC[C@H]1O[C@@H](n2ccc(N)nc2=O)[C@H](O)[C@@H]1OP(=O)([O-])OC[C@H]1O[C@@H](n2cnc3c(N)ncnc32)[C@H](OC(=O)[C@@H]([NH3+])Cc2ccc(O)cc2)[C@@H]1O

Synonyms: an L-tyrosyl-[tRNATyr]

MetaCyc Charged-TYR-tRNAs

Formed in:
- ATP + L-Tyrosine + TYR-tRNAs <=> PPi + AMP + H+ + Charged-TYR-tRNAs (rxn27399, EC 6.1.1.1)
Consumed in:
- H+ + Charged-PHE-tRNAs + Charged-TYR-tRNAs <=> PHE-tRNAs + TYR-tRNAs + cyclo(L-phenylalanyl-L-tyrosyl) (rxn40515, EC 2.3.2.21)
- 2 Charged-TYR-tRNAs <=> 2 TYR-tRNAs + Cyclo(L-tyrosyl-L-tyrosyl) (rxn42797)